References for The Endoplasmic Reticular Retrotranslocon (ER-RT) Family (TC 3.A.16)
============================================================

Ahmed, N., C. Preisinger, T. Wilhelm, and M. Huber. (2024). TurboID-Based IRE1 Interactome Reveals Participants of the Endoplasmic Reticulum-Associated Protein Degradation Machinery in the Human Mast Cell Leukemia Cell Line HMC-1.2. Cells 13:.
Bernardi, K.M., M.L. Forster, W.I. Lencer, and B. Tsai. (2008). Derlin-1 facilitates the retro-translocation of cholera toxin. Mol. Biol. Cell 19(3): 877-884.
Bolte, K., N. Gruenheit, G. Felsner, M.S. Sommer, U.G. Maier, and F. Hempel. (2011). Making new out of old: recycling and modification of an ancient protein translocation system during eukaryotic evolution. Mechanistic comparison and phylogenetic analysis of ERAD, SELMA and the peroxisomal importomer. Bioessays 33: 368-376.
Carvalho, P., A.M. Stanley, and T.A. Rapoport. (2010). Retrotranslocation of a misfolded luminal ER protein by the ubiquitin-ligase Hrd1p. Cell 143: 579-591.
Carvalho, P., V. Goder, and T.A. Rapoport. (2006). Distinct ubiquitin-ligase complexes define convergent pathways for the degradation of ER proteins. Cell 126: 361-373.
Guerriero, C.J., K.R. Reutter, A.A. Augustine, G.M. Preston, K.F. Weiberth, T.D. Mackie, H.C. Cleveland-Rubeor, N.P. Bethel, K.M. Callenberg, K. Nakatsukasa, M. Grabe, and J.L. Brodsky. (2017). Transmembrane helix hydrophobicity is an energetic barrier during the retrotranslocation of integral membrane ERAD substrates. Mol. Biol. Cell. [Epub: Ahead of Print]
Hu, X., L. Wang, Y. Wang, J. Ji, J. Li, Z. Wang, C. Li, Y. Zhang, and Z.R. Zhang. (2020). RNF126-Mediated Reubiquitination Is Required for Proteasomal Degradation of p97-Extracted Membrane Proteins. Mol. Cell 79: 320-331.e9.
Inoue, T. and B. Tsai. (2016). The Grp170 nucleotide exchange factor executes a key role during ERAD of cellular misfolded clients. Mol. Biol. Cell 27: 1650-1662.
Kadowaki, H., A. Nagai, T. Maruyama, Y. Takami, P. Satrimafitrah, H. Kato, A. Honda, T. Hatta, T. Natsume, T. Sato, H. Kai, H. Ichijo, and H. Nishitoh. (2015). Pre-emptive Quality Control Protects the ER from Protein Overload via the Proximity of ERAD Components and SRP. Cell Rep 13: 944-956.
Lilley, B.N. and H.L. Ploegh. (2004). A membrane protein required for dislocation of misfolded proteins from the ER. Nature 429: 834-840.
Lilley, B.N. and H.L. Ploegh. (2005). Multiprotein complexes that link dislocation, ubiquitination, and extraction of misfolded proteins from the endoplasmic reticulum membrane. Proc. Natl. Acad. Sci. USA 102: 14296-14301.
Liu, Y. and J. Li. (2014). Endoplasmic reticulum-mediated protein quality control in Arabidopsis. Front Plant Sci 5: 162.
Nakatsukasa, K., G. Huyer, S. Michaelis, and J.L. Brodsky. (2008). Dissecting the ER-associated degradation of a misfolded polytopic membrane protein. Cell. 132: 101-112.
Nakatsukasa, K., J.L. Brodsky, and T. Kamura. (2013). A stalled retrotranslocation complex reveals physical linkage between substrate recognition and proteasomal degradation during ER-associated degradation. Mol. Biol. Cell 24: 1765-75, S1-8.
Nakatsukasa, K., S. Wigge, Y. Takano, T. Kawarasaki, T. Kamura, and J.L. Brodsky. (2022). A positive genetic selection for transmembrane domain mutations in HRD1 underscores the importance of Hrd1 complex integrity during ERAD. Curr. Genet. [Epub: Ahead of Print]
Neal, S., P.A. Jaeger, S.H. Duttke, C. Benner, C. K Glass, T. Ideker, and R.Y. Hampton. (2018). The Dfm1 Derlin Is Required for ERAD Retrotranslocation of Integral Membrane Proteins. Mol. Cell 69: 306-320.e4.
Oda, Y., T. Okada, H. Yoshida, R.J. Kaufman, K. Nagata, and K. Mori. (2006). Derlin-2 and Derlin-3 are regulated by the mammalian unfolded protein response and are required for ER-associated degradation. J. Cell Biol. 172: 383-393.
Rao, B., S. Li, D. Yao, Q. Wang, Y. Xia, Y. Jia, Y. Shen, and Y. Cao. (2021). The cryo-EM structure of an ERAD protein channel formed by tetrameric human Derlin-1. Sci Adv 7:.
Ravid, T., S.G. Kreft, and M. Hochstrasser. (2006). Membrane and soluble substrates of the Doa10 ubiquitin ligase are degraded by distinct pathways. EMBO. J. 25: 533-543.
Romisch, K. (2005). Endoplasmic reticulum-associated degradation. Annu. Rev. Cell Dev. Biol. 21: 435-456.
Schoebel, S., W. Mi, A. Stein, S. Ovchinnikov, R. Pavlovicz, F. DiMaio, D. Baker, M.G. Chambers, H. Su, D. Li, T.A. Rapoport, and M. Liao. (2017). Cryo-EM structure of the protein-conducting ERAD channel Hrd1 in complex with Hrd3. Nature 548: 352-355.
Spork, S., J.A. Hiss, K. Mandel, M. Sommer, T.W. Kooij, T. Chu, G. Schneider, U.G. Maier, and J.M. Przyborski. (2009). An unusual ERAD-like complex is targeted to the apicoplast of Plasmodium falciparum. Eukaryot. Cell. 8: 1134-1145.
Sugimoto, T., S. Ninagawa, S. Yamano, T. Ishikawa, T. Okada, S. Takeda, and K. Mori. (2017). SEL1L-dependent Substrates Require Derlin2/3 and Herp1/2 for Endoplasmic Reticulum-associated Degradation. Cell Struct Funct 42: 81-94.
Sun, F., R. Zhang, X. Gong, X. Geng, P.F. Drain, and R.A. Frizzell. (2006). Derlin-1 promotes the efficient degradation of the cystic fibrosis transmembrane conductance regulator (CFTR) and CFTR folding mutants. J. Biol. Chem. 281: 36856-36863.
Wu, X. and T.A. Rapoport. (2018). Mechanistic insights into ER-associated protein degradation. Curr. Opin. Cell Biol. 53: 22-28. [Epub: Ahead of Print]
Wu, X., M. Siggel, S. Ovchinnikov, W. Mi, V. Svetlov, E. Nudler, M. Liao, G. Hummer, and T.A. Rapoport. (2020). Structural basis of ER-associated protein degradation mediated by the Hrd1 ubiquitin ligase complex. Science 368:.
Ye, Y., Y. Shibata, C. Yun, D. Ron, and T.A. Rapoport. (2004). A membrane protein complex mediates retro-translocation from the ER lumen into the cytosol. Nature 429: 841-847.